# NDUFS2
Type: protein
Organism: Homo sapiens
Identifier: O75306
Protein name: NADH dehydrogenase [ubiquinone] iron-sulfur protein 2, mitochondrial

Curated causal relations that act on it:
CDK1 (Cyclin-dependent kinase 1) up-regulates the activity of NDUFS2 by phosphorylation at Ser364 (KVDDAKVsPPKRAEM).
  Evidence (PMID 24746669): Here, we show that a fraction of cyclin B1/Cdk1 proteins localizes to the matrix of mitochondria and phosphorylates a cluster of mitochondrial proteins, including the complex I (CI) subunits in the respiratory chain. Cyclin B1/Cdk1-mediated CI phosphorylation enhances CI activity, whereas deficiency of such phosphorylation in each of the relevant CI subunits results in impairment of CI function. These results were confirmed by generating phosphorylation defective forms of the five CI subunits through substitutions of S/T residues with Alanine (A) on either Cdk1 optimal or minimal consensus motifs (T383 on NDUFV1, S105 on NDUFV3, S364 on NDUFS2, S55/S29/T5 on NDUFB6, and T142/T120 on NDUFA12). The mutation of Cdk1 consensus motifs severely diminished their phosphorylation

CyclinB/CDK1 (complex: CDK1, CCNB1) up-regulates the activity of NDUFS2 by phosphorylation at Ser364 (KVDDAKVsPPKRAEM).
  Evidence (PMID 24746669): Here, we show that a fraction of cyclin B1/Cdk1 proteins localizes to the matrix of mitochondria and phosphorylates a cluster of mitochondrial proteins, including the complex I (CI) subunits in the respiratory chain. Cyclin B1/Cdk1-mediated CI phosphorylation enhances CI activity, whereas deficiency of such phosphorylation in each of the relevant CI subunits results in impairment of CI function. These results were confirmed by generating phosphorylation defective forms of the five CI subunits through substitutions of S/T residues with Alanine (A) on either Cdk1 optimal or minimal consensus motifs (T383 on NDUFV1, S105 on NDUFV3, S364 on NDUFS2, S55/S29/T5 on NDUFB6, and T142/T120 on NDUFA12). The mutation of Cdk1 consensus motifs severely diminished their phosphorylation